# isoflavone 7-O-glucoside-6''-O-malonyltransferase
KEGG ortholog K13264
Symbol: IF7MAT
EC: 2.3.1.115

Reactions catalysed
  Malonyl-CoA + Apigenin 7-O-[beta-D-apiosyl-(1->2)-beta-D-glucoside] <=> CoA + Malonylapiin (R04618)
  Biochanin A-beta-D-glucoside + Malonyl-CoA <=> Biochanin A 7-O-(6-O-malonyl-beta-D-glucoside) + CoA (R06796)
  Glycitin + Malonyl-CoA <=> Malonylglycitin + CoA (R07719)
  Daidzin + Malonyl-CoA <=> Malonyldaidzin + CoA (R07721)
  Ononin + Malonyl-CoA <=> Formononetin 7-O-(6-O-malonyl-beta-D-glucoside) + CoA (R07731)
  (-)-Medicocarpin + Malonyl-CoA <=> Medicarpin 3-O-glucoside-6'-malonate + CoA (R07741)
  Trifolirhizin + Malonyl-CoA <=> (-)-Maackiain-3-O-glucosyl-6''-O-malonate + CoA (R07754)
  Genistin + Malonyl-CoA <=> Malonylgenistin + CoA (R07757)

Pathways
  Isoflavonoid biosynthesis (map00943)
  Flavone and flavonol biosynthesis (map00944)

Functional classification
  Enzymes > 2. Transferases > 2.3  Acyltransferases > 2.3.1  Transferring groups other than aminoacyl groups > 2.3.1.115  isoflavone-7-O-beta-glucoside 6''-O-malonyltransferase

Cross-references
  GO: 0047164

References
  Suzuki H et al. cDNA cloning of a BAHD acyltransferase from soybean (Glycine max): isoflavone 7-O-glucoside-6''-O-malonyltransferase. Phytochemistry 68:2035-42 (2007) doi:10.1016/j.phytochem.2007.05.017
